Text mining of the figure suggests these Homo sapiens genes: KRAS, BRAF, EGFR

Caption: Working model of intra-pathway feedbacks and BRAF/MEK growth-inhibitory synergism. a In BRAF-wt/KRAS-mut contexts, selective BRAF inhibition induces BRAF-CRAF dimerization, which hyperactivates the MAPK pathway, thus resulting in relative resistance to treatment. In BRAF-wt/KRAS-wt contexts, paradoxical MAPK activation may be sustained by the RAS-dependent upstream signaling of RTKs (in particular EGFR family members). b Upon allosteric MEK inhibition, the MAPK pathway downstream of a mutant KRAS is efficiently shut down; however, MEK inhibition-induced removal of ERK-mediated feedback RTK inhibition may result in incomplete MAPK pathway inhibition or pathway reactivation, again resulting in relative resistance to the drug. c Combined BRAF/MEK inhibition results in efficient pathway blockade and a synergistic effect on cell growth inhibition, particularly downstream of a mutant KRAS; however, as highlighted also in panel b, in KRAS-wt contexts removal of ERK-mediated feedback RTK inhibition may result in RTK-dependent pathway (re)activation, thus resulting in only partial blockade of downstream signaling. d Thus, in KRAS-wt contexts, triple RTK (EGFR family in the specific case discussed here)/BRAF/MEK inhibition is hypothesized to completely prevent paradoxical MAPK activation; functional growth-inhibitory synergism will then vary according to the degree of intrinsic sensitivity/resistance to RTK inhibition
Paper: Therapeutic potential of combined BRAF/MEK blockade in BRAF-wild type preclinical tumor models. Anais Del Curatolo, et al. J Exp Clin Cancer Res. 2018;37:140. PMC6038340, F8
Pathway figure: Intra-pathway feedbacks and BRAF/MEK growth-inhibitory synergism
